Organism: Homo sapiens

Regulation collected from pathway and interaction resources:
1. SIRT5 (NAD-dependent protein deacylase sirtuin-5, mitochondrial) activates [this gene product] [SIGNOR; PMID 24315375]
2. Signalling regulators without a cited paper, each inhibits [this gene product]: MAX, MYC, ZBTB17 [Wang]
3. Signalling regulators without a cited paper, each activates [this gene product]: PPARA, RXRA, RXRB, RXRG, SP1 [Wang]
4. PPARA (Peroxisome proliferator-activated receptor alpha) induces transcription of [this gene product] [ExTRI, HOCOMOCO, KEGG, NTNU.Curated, RegNetwork, TRED, DoRothEA confidence A; PMID 19710929, 20124434, 7913466, 9464279, 9882632]
5. NR2F1 (COUP transcription factor 1) induces transcription of [this gene product] [NTNU.Curated, PAZAR, DoRothEA confidence D; PMID 9464279, 11371553]
6. ATF6 (Cyclic AMP-dependent transcription factor ATF-6 alpha) induces transcription of [this gene product] [ExTRI, NTNU.Curated; PMID 23924739]
7. CREB1 (Cyclic AMP-responsive element-binding protein 1) induces transcription of [this gene product] [ExTRI, NTNU.Curated; PMID 10026135]
8. E2F4 (Transcription factor E2F4) regulates transcription of [this gene product] [HTRIdb; PMID 17531812]
9. FOXA2 (Hepatocyte nuclear factor 3-beta) induces transcription of [this gene product] [ExTRI, GEREDB, NTNU.Curated; PMID 17267396]
10. FOXO3 (Forkhead box protein O3) induces transcription of [this gene product] [ExTRI, GEREDB, NTNU.Curated; PMID 12027802]
11. HNF4A (Hepatocyte nuclear factor 4-alpha) represses transcription of [this gene product] [ARACNe-GTEx, ExTRI, NTNU.Curated, PAZAR, DoRothEA confidence D; PMID 9464279]
12. NCOR2 (Nuclear receptor corepressor 2) represses transcription of [this gene product] [GOA; PMID 19955185]
13. RXRA (Retinoic acid receptor RXR-alpha) induces transcription of [this gene product] [NTNU.Curated; PMID 9464279]
14. SP1 (Transcription factor Sp1) induces transcription of [this gene product] [ExTRI, NTNU.Curated; PMID 12626711]
15. SREBF2 (Sterol regulatory element-binding protein 2) induces transcription of [this gene product] [ExTRI, NTNU.Curated; PMID 15721010]
16. YY1 (Transcriptional repressor protein YY1) represses transcription of [this gene product] [ExTRI, NTNU.Curated; PMID 10318878]
17. hsa-miR-425-5p targets the mRNA of [this gene product] [miRTarBase; PMID 32742270]
18. Post translational modification at Lys83 by SIRT5 [SIGNOR; PMID 24315375]
19. Post translational modification at Lys310 by SIRT5 [SIGNOR; PMID 24315375]

Intercellular roles and location: intracellular, receptor

Target: HMGCS2
Identifier: P54868
Protein name: Hydroxymethylglutaryl-CoA synthase, mitochondrial